A KEGG ortholog group

[Functional classification]
KEGG Orthology (KO) > Not Included in Pathway or Brite > Unclassified: metabolism > Enzymes with EC numbers
Enzymes > 1. Oxidoreductases > 1.16  Oxidizing metal ions > 1.16.1  With NAD+ or NADP+ as acceptor > 1.16.1.1  mercury(II) reductase

This ortholog is mercuric reductase.
KEGG ortholog K00520
Symbol: merA
EC: 1.16.1.1

[Cross-references]
COG: COG1249
GO: 0016152

[References]
Fox BS and Walsh CT. Mercuric reductase: homology to glutathione reductase and lipoamide dehydrogenase. Iodoacetamide alkylation and sequence of the active site peptide. Biochemistry 22:4082-8 (1983) PMID:6412751
